3-(ADP)-2-phosphoglycerate phosphohydrolase
KEGG reaction R03969

[Equation]
3-(ADP)-2-phosphoglycerate + H2O <=> 3-(ADP)-glycerate + Orthophosphate

[Compounds]
- H2O (C00001, H2O)
- Orthophosphate (C00009, H3PO4)
- 3-(ADP)-glycerate (C02509, C13H19N5O13P2)
- 3-(ADP)-2-phosphoglycerate (C03673, C13H20N5O16P3)

[Substrate-product pairs]
- 3-(ADP)-glycerate / 3-(ADP)-2-phosphoglycerate (RC00428)

[Enzymes]
- ADP-phosphoglycerate phosphatase (EC 3.1.3.28)

[Cross-references]
- RHEA: 15864
